# Fructose-1,6-bisphosphatase class 2 (glpX, b3925, UniProt P0A9C9); also called FBPase class 2, D-fructose-1,6-bisphosphate 1-phosphohydrolase class 2

Organism: Escherichia coli K-12 MG1655
EC: 3.1.3.11
Location: Cytoplasm
General function: Involved in glycerol metabolic process
Specific function: D-fructose 1,6-bisphosphate + H(2)O = D- fructose 6-phosphate + phosphate

## Reactions
Fructose 6-phosphate + Phosphate => Fructose 1,6-bisphosphate + Water
Fructose 1,6-bisphosphate + Water => Phosphate + D-tagatofuranose 6-phosphate

## Pathways
Gluconeogenesis from L-malic acid (PW000819); glycerol metabolism (PW000914); glycerol metabolism II (PW000915); glycerol metabolism III (sn-glycero-3-phosphoethanolamine) (PW000916); glycerol metabolism IV (glycerophosphoglycerol) (PW000917); glycerol metabolism V (glycerophosphoserine) (PW000918); glycolysis and pyruvate dehydrogenase (PW000785); Carbon fixation in photosynthetic organisms (ec00710); Fructose and mannose metabolism (ec00051); Glycolysis / Gluconeogenesis (ec00010); Metabolic pathways (eco01100); Methane metabolism (ec00680); Microbial metabolism in diverse environments (ec01120); Pentose phosphate pathway (ec00030)

## Metabolites
beta-D-Fructose 1,6-bisphosphate; beta-D-Fructose 6-phosphate; D-tagatofuranose 6-phosphate; Fructose 1,6-bisphosphate; Fructose 6-phosphate; Inorganic phosphate; Phosphate; Water

## Gene Ontology
Process: alcohol metabolic process; alditol metabolic process; glycerol metabolic process; metabolic process; polyol metabolic process; small molecule metabolic process

## References
PMID 9278503, PMID 10986273, PMID 16738553, PMID 2834327, PMID 8346018, PMID 1400248